Organism: Homo sapiens

Regulation collected from pathway and interaction resources:
- E2F4 (Transcription factor E2F4) regulates transcription of [this gene product] [HTRIdb; PMID 17531812]

Target: CCDC196
Identifier: A0A1B0GTZ2
Protein name: Coiled-coil domain-containing protein 196